Source: MiMeDB, the Microbial Metabolites Database

Reactions (main precursor => main product):
superoxide => Hydrogen peroxide; enzyme: Superoxide dismutase [Mn]; found in 1 microbe, among them Escherichia coli; source PathBank

Reaction type: Dismutation